eukaryotic protein translation

Organism: Homo sapiens
Source: BioCarta (as imported by the Pathway Interaction Database) eifpathway

Outcomes:
- translation: positive regulators: 40s Ribosome subunit/60s Ribosome Subunit/RNA strand

Steps (the source gives no order; links and order are inferred where one step's product is used by another), forming a cycle whose starting point here is arbitrary:

Step 1: Complex assembly
Inputs: 40s Ribosome subunit/60s Ribosome Subunit/RNA strand
Outputs: 40s Ribosome subunit + 60s Ribosome Subunit
Catalyst: eIF6
Where:
  40s Ribosome subunit/60s Ribosome Subunit/RNA strand = complex of 40s Ribosome subunit, 60s Ribosome Subunit, RNA strand
Leads to: step 2, step 7

Step 2: Complex assembly
Inputs: 40s Ribosome subunit + eIF3 (EIF3A)
Outputs: 40s Ribosome subunit/eIF3
Where:
  40s Ribosome subunit/eIF3 = complex of eIF3 (EIF3A), 40s Ribosome subunit
Leads to: step 3, step 4, step 8

Step 3: Complex assembly
Inputs: EIF-2 + 40s Ribosome subunit/eIF3
Outputs: 43s Ribosome subunit
Catalyst: eIF1
Where:
  EIF-2 = complex of EIF2-gamma (EIF2S3), EIF-2-beta (EIF2S2), EIF-2-alpha (EIF2S1)
  43s Ribosome subunit = complex of EIF-2-alpha (EIF2S1), EIF2-gamma (EIF2S3), EIF-2-beta (EIF2S2), eIF3 (EIF3A), 40s Ribosome subunit
Leads to: step 5

Step 4: Complex assembly
Inputs: EIF-2 + 40s Ribosome subunit/eIF3
Outputs: 43s Ribosome subunit
Catalyst: eIF1A (EIF1AX)
Leads to: step 5

Step 5: Complex assembly
Inputs: eIF4F/mRNA + 43s Ribosome subunit
Outputs: 48s Ribosome subunit
Where:
  eIF4F/mRNA = complex of eukaryotic translation initiation factor 4 gamma 3 (EIF4G3), eukaryotic translation initiation factor 4 gamma 2 (EIF4G2), EIF-4G (EIF4G1), EIF-4A (EIF4A1), EIF-4E (EIF4E), EIF4A2, RNA strand
  48s Ribosome subunit = complex of EIF-2-alpha (EIF2S1), EIF2-gamma (EIF2S3), EIF-2-beta (EIF2S2), eukaryotic translation initiation factor 4 gamma 3 (EIF4G3), eIF3 (EIF3A), eukaryotic translation initiation factor 4 gamma 2 (EIF4G2), EIF-4G (EIF4G1), 40s Ribosome subunit, EIF-4E (EIF4E), EIF-4A (EIF4A1), EIF4A2, RNA strand
Leads to: step 6

Step 6: Complex assembly
Inputs: 48s Ribosome subunit
Outputs: EIF-2 + 40s Ribosome subunit/RNA strand + eIF3 (EIF3A)
Catalyst: eIF1
Where:
  40s Ribosome subunit/RNA strand = complex of 40s Ribosome subunit, RNA strand
Leads to: step 3, step 2, step 7, step 4, step 8

Step 7: Complex assembly
Inputs: 60s Ribosome Subunit + 40s Ribosome subunit/RNA strand
Outputs: 40s Ribosome subunit/60s Ribosome Subunit/RNA strand
Catalyst: eIF5B
Leads to: step 1, translation

Step 8: Complex assembly
Inputs: EIF-2 + 40s Ribosome subunit/eIF3
Outputs: 43s Ribosome subunit
Catalyst: eIF5
Leads to: step 5

Members (15): EIF1, EIF1AX, EIF2S1, EIF2S2, EIF2S3, EIF3A, EIF4A1, EIF4A2, EIF4E, EIF4G1, EIF4G2, EIF4G3, EIF5, EIF5B, EIF6